iUTI89_1310: Anaplerotic Reactions
Organism: Escherichia coli UTI89
8 reactions and 10 genes.

1. Isocitrate lyase (ICL), EC 4.1.3.1
   Isocitrate → Glyoxylate + Succinate  (cytosol)
   Genes: aceA [UTI89_C4574]

2. Malate synthase (MALS), EC 2.3.3.9
   Acetyl-CoA + Glyoxylate + H2O → CoA + H+ + L-Malate  (cytosol)
   Genes: aceB [UTI89_C4573] or glcB [UTI89_C3392]

3. Malic enzyme (NAD) (ME1), EC 1.1.1.38, 1.1.1.39
   L-Malate + NAD+ → CO2 + NADH + Pyruvate  (cytosol)
   Genes: sfcA [UTI89_C1697]

4. Malic enzyme (NADP) (ME2), EC 1.1.1.40
   L-Malate + NADP+ → CO2 + NADPH + Pyruvate  (cytosol)
   Genes: maeB [UTI89_C2787]

5. Inorganic diphosphatase (PPA), EC 3.6.1.1
   H2O + Diphosphate → H+ + 2 Phosphate  (cytosol)
   Genes: surE [UTI89_C3115] or ppa [UTI89_C4831] or ppx [UTI89_C2818]

6. Inorganic triphosphatase (PPA2), EC 3.6.1.25
   H2O + Inorganic triphosphate → H+ + Phosphate + Diphosphate  (cytosol)
   Genes: ppx [UTI89_C2818] or surE [UTI89_C3115]

7. Phosphoenolpyruvate carboxylase (PPC), EC 4.1.1.31
   CO2 + H2O + Phosphoenolpyruvate → H+ + Oxaloacetate + Phosphate  (cytosol)
   Genes: ppc [UTI89_C4547]

8. Phosphoenolpyruvate carboxykinase (PPCK), EC 4.1.1.49
   ATP + Oxaloacetate → ADP + CO2 + Phosphoenolpyruvate  (cytosol)
   Genes: pckA [UTI89_C3903]